A KEGG ortholog group

## Pathways
- Homologous recombination (map03440)
- Cellular senescence (map04218)

## Functional classification
- KEGG Orthology (KO) > Brite Hierarchies > Protein families: genetic information processing > DNA repair and recombination proteins
- Enzymes > 3. Hydrolases > 3.1  Acting on ester bonds > 3.1.11  Exodeoxyribonucleases producing 5'-phosphomonoesters > 3.1.11.2  exodeoxyribonuclease III
- DNA repair and recombination proteins > Eukaryotic type > Check point factors > Rad9-Hus1-Rad1 complex

Name of this ortholog: cell cycle checkpoint control protein RAD9A
KEGG ortholog K10994
Symbol: RAD9A
EC: 3.1.11.2

## Genes in model organisms
- Homo sapiens (human): RAD9A
- Mus musculus (house mouse): Rad9a
- Drosophila melanogaster (fruit fly): Rad9
- Caenorhabditis elegans (nematode): hpr-9
- Arabidopsis thaliana (thale cress): RAD9
- Rattus norvegicus (rat): Rad9a
- Danio rerio (zebrafish): rad9a
- Schizosaccharomyces pombe (fission yeast): rad9
- Oryza sativa japonica (Japanese rice): 4332812

## References
- Cotta-Ramusino C et al. A DNA damage response screen identifies RHINO, a 9-1-1 and TopBP1 interacting protein required for ATR signaling. Science 332:1313-7 (2011) doi:10.1126/science.1203430
- Bessho T and Sancar A. Human DNA damage checkpoint protein hRAD9 is a 3' to 5' exonuclease. J Biol Chem 275:7451-4 (2000) doi:10.1074/jbc.275.11.7451
